Reactions of EC class 1.18.1 outside named pathways (BKMS-react)

1. NADPH + H+ + acceptor = NADP+ + reduced acceptor
   enzyme: ferredoxin-NADP+ reductase (EC 1.18.1.2)
   note: natural substrates, generic
   ids: KEGG R00282; MetaCyc NADPH-DEHYDROGENASE-RXN; BRENDA BR36924
2. NADH + H+ + a quinone = NAD+ + a hydroquinone
   enzyme: rubredoxin-NAD+ reductase (EC 1.18.1.1)
   note: natural substrates
   ids: KEGG R07358; MetaCyc RXN0-6722,RXN0-7386_WOP; SABIO-RK 8635; BRENDA BR36985_WOP,BS259446
3. NADPH + 2 ferrileghemoglobin = NADP+ + 2 ferroleghemoglobin + H+
   enzyme: ferredoxin-NADP+ reductase (EC 1.18.1.2)
   note: NADH (see R00101); natural substrates
   ids: KEGG R00109; MetaCyc LEGHEMOGLOBIN-REDUCTASE-RXN; BRENDA BR36993
4. reduced 2[4Fe-4S] ferredoxin + NAD+ + H+ = oxidized 2[4Fe-4S] ferredoxin + NADH
   enzyme: ferredoxin-NAD+ reductase (EC 1.18.1.3)
   note: natural substrates, generic, protein
   ids: MetaCyc RXN-12365; BRENDA BR49612
5. FADH2 + NAD+ = FAD + NADH + H+
   enzyme: ferredoxin-NADP+ reductase (EC 1.18.1.2); rubredoxin-NAD(P)+ reductase (EC 1.18.1.4)
   note: natural substrates
   ids: MetaCyc RXN-13750_WOP,RXN-8506; SABIO-RK 7290; BRENDA BR49750
6. reduced putidaredoxin + NAD+ = oxidized putidaredoxin + NADH + H+
   enzyme: putidaredoxin-NAD+ reductase (EC 1.18.1.5)
   note: natural substrates, generic
   ids: MetaCyc RXN-13138; BRENDA BR50113
7. 2 reduced adrenodoxin + NADP+ + H+ = 2 oxidized adrenodoxin + NADPH
   enzyme: ferredoxin-NADP+ reductase (EC 1.18.1.2); adrenodoxin-NADP+ reductase (EC 1.18.1.6)
   note: natural substrates
   ids: MetaCyc RXN-13685; SABIO-RK 15758; BRENDA BR50227
8. 2 reduced [2Fe-2S] ferredoxin + NADP+ + H+ = 2 oxidized [2Fe-2S] ferredoxin + NADPH
   enzyme: ferredoxin-NAD(P)+ reductase (naphthalene dioxygenase ferredoxin-specific) (EC 1.18.1.7)
   note: natural substrates, generic, protein
   ids: MetaCyc RXN-14040; BRENDA BR50528
9. 2 reduced [2Fe-2S] ferredoxin + NAD+ + H+ = 2 oxidized [2Fe-2S] ferredoxin + NADH
   enzyme: ferredoxin-NAD+ reductase (EC 1.18.1.3); ferredoxin-NAD(P)+ reductase (naphthalene dioxygenase ferredoxin-specific) (EC 1.18.1.7)
   note: natural substrates, generic, protein
   ids: KEGG R05875; MetaCyc FERREDOXIN--NAD+-REDUCTASE-RXN,RXN-14040_WOP; BRENDA BR50528_WOP
10. 2 ferricytochrome c + NADPH = 2 ferrocytochrome c + NADP+ + H+
   enzyme: ferredoxin-NADP+ reductase (EC 1.18.1.2)
   note: natural substrates
   ids: SABIO-RK 7252; BRENDA BS189439
11. NAD+ + reduced flavorubredoxin + H+ = NADH + oxidized flavorubredoxin
   enzyme: rubredoxin-NAD+ reductase (EC 1.18.1.1)
   note: natural substrates, generic
   ids: MetaCyc RXN-22001
12. ferredoxin + NADH = reduced ferredoxin + NAD+ + H+
   enzyme: ferredoxin-NAD+ reductase (EC 1.18.1.3)
   note: natural substrates
   ids: BRENDA BS394854
13. flavodoxin hydroquinone + NADH = flavodoxin hydroquinol + NAD+ + H+
   enzyme: ferredoxin-NAD+ reductase (EC 1.18.1.3)
   note: natural substrates
   ids: BRENDA BS442409
14. reduced flavodoxin I + NADP+ = oxidized flavodoxin I + NADPH + H+
   enzyme: ferredoxin-NADP+ reductase (EC 1.18.1.2)
   note: natural substrates
   ids: BRENDA BS436561
15. reduced flavodoxin II + NADP+ = oxidized flavodoxin II + NADPH + H+
   enzyme: ferredoxin-NADP+ reductase (EC 1.18.1.2)
   note: natural substrates
   ids: BRENDA BS436562
16. [4Fe-4S]-ferredoxin + NADPH = reduced [4Fe-4S]-ferredoxin + NADP+
   enzyme: ferredoxin-NADP+ reductase (EC 1.18.1.2)
   note: natural substrates, protein
   ids: BRENDA BS402981